NCBP2: pathway-derived functional interactions
Reactome functional interaction network. Organism: Homo sapiens.

NCBP2 acts on [catalysis, same complex, shared input] ACIN1, AQR, BCAS2, BUD13, BUD31, C9ORF78, CACTIN, CASC3, CCAR1, CCDC12, CDC40, CDC5L, CHERP, CRNKL1, CTNNBL1, CWC15, CWC22, CWC25, CWC27, DDX41, DDX42, DDX46, DHX16, DHX35, DHX38, DHX8, DNAJC8, EIF4A3, FAM32A, FAM50A, GPATCH1, GPKOW, HSPA8, ISY1, LENG1, MAGOH, MAGOHB, MFAP1, NKAP, NSRP1, NXF1, NXF2, NXT1, PHF5A, PLRG1, PNN, PPIE, PPIG, PPIL1, PPIL2, PPIL3, PPIL4, PPP1R8, PPWD1, PRCC, PRKRIP1, PRPF18, PRPF19, PRPF38A, PUF60, RBM17, RBM22, RBM5, RBM8A, RBMX2, RNF113A, RNPS1, SAP18, SDE2, SF3A1, SF3A2, SF3A3, SF3B1, SF3B2, SF3B3, SF3B4, SF3B5, SF3B6, SLU7, SMNDC1, SNIP1, SNRPA1, SNRPB2, SNRPN, SNW1, STEEP1, SYF2, TCERG1, U2SURP, UBL5, UPF3B, WBP4, WDR70, XAB2, YJU2, ZMAT2, ZNF830.
NCBP2 acts on [catalysis, shared input] CWF19L2, GCFC2, TFIP11.
NCBP2 acts on and is acted on by [catalysis, same complex, shared input] DHX15, PQBP1, SNRPB, SNRPD1, SNRPD2, SNRPD3, SNRPE, SNRPF, SNRPG, WBP11.
NCBP2 is acted on by [activation, catalysis, same complex, shared input] PCF11.
NCBP2 is acted on by [activation, same complex, shared input] AAAS, NDC1, NUP107, NUP133, NUP153, NUP155, NUP160, NUP188, NUP205, NUP210, NUP214, NUP35, NUP37, NUP42, NUP43, NUP50, NUP54, NUP58, NUP62, NUP85, NUP88, NUP93, NUP98, POM121, POM121C, PPP2CA, PPP2R1A, PPP2R2A, RAE1, RANBP2, SEC13, SEH1L, TPR, UPF1.
NCBP2 is acted on by [activation] GLE1, SSU72.
NCBP2 is acted on by [catalysis, same complex, shared input] CCNK, CCNT1, CCNT2, CDK9, CLP1, CPSF6, CPSF7, CTDP1, NUDT21.
NCBP2 is acted on by [catalysis] METTL14, METTL3, WTAP.
NCBP2 is functionally linked, without direction, to [activation, inhibition, same complex, shared input] ESRP1, ESRP2, HNRNPA1, HNRNPF, HNRNPH1, HNRNPM, PTBP1, RBFOX2, TIA1, TIAL1.
NCBP2 is functionally linked, without direction, to [same complex, shared input] ALYREF, C1D, CDK7, CHTOP, CPSF1, CPSF2, CPSF3, CPSF4, CSTF1, CSTF2, CSTF2T, CSTF3, DDX23, DDX39A, DDX39B, DDX5, DHX9, DIS3, EFTUD2, EIF4G1, ELL, ELL2, ELL3, ETF1, EXOSC1, EXOSC10, EXOSC2, EXOSC3, EXOSC4, EXOSC5, EXOSC6, EXOSC7, EXOSC8, EXOSC9, FAU, FIP1L1, FUS, GSPT1, GSPT2, GTF2A1, GTF2A2, GTF2B, GTF2E1, GTF2E2, GTF2F1, GTF2F2, HNRNPA2B1, HNRNPA3, HNRNPC, HNRNPD, HNRNPH2, HNRNPK, HNRNPL, HNRNPR, HNRNPU, HTATSF1, ICE1, ICE2, IK, INTS1, INTS10, INTS11, INTS12, INTS13, INTS14, INTS2, INTS3, INTS4, INTS5, INTS6, INTS7, INTS8, INTS9, LSM10, LSM11, LSM2, LSM3, LSM4, LSM5, LSM6, LSM7, LSM8, LUC7L3, MPHOSPH6, MTREX, NABP1, NABP2, NCBP1, NELFA, NELFB, NELFCD, NELFE, PABPC1, PABPN1, PAPOLA, PAPOLG, PCBP1, PCBP2, PDCD7, PHAX, POLDIP3, POLR2A, POLR2B, POLR2C, POLR2D, POLR2E, POLR2F, POLR2G, POLR2H, POLR2I, POLR2J, POLR2K, POLR2L, POU2F1, POU2F2, PPIH, PRP4K, PRPF3, PRPF31, PRPF4, PRPF40A, PRPF6, PRPF8, RBM10, RBM25, RBM26, RBM27, RBM39, RBM42, RBM7, RBMX, RNPC3, RPAP2, RPL10, RPL10A, RPL11, RPL12, RPL13, RPL13A, RPL14, RPL15, RPL17, RPL18, RPL18A, RPL19, RPL21, RPL22, RPL23, RPL23A, RPL24.
NCBP2 is functionally linked, without direction, to [same complex, shared input] RPL26, RPL27, RPL27A, RPL28, RPL29, RPL3, RPL30, RPL31, RPL32, RPL34, RPL35, RPL35A, RPL36, RPL36A, RPL37, RPL37A, RPL38, RPL39, RPL4, RPL41, RPL5, RPL6, RPL7, RPL7A, RPL8, RPL9, RPLP0, RPLP1, RPLP2, RPRD1A, RPRD1B, RPRD2, RPS10, RPS11, RPS12, RPS13, RPS14, RPS15, RPS15A, RPS16, RPS17, RPS18, RPS19, RPS2, RPS20, RPS21, RPS23, RPS24, RPS25, RPS26, RPS27, RPS27A, RPS28, RPS29, RPS3, RPS3A, RPS4X, RPS4Y1, RPS5, RPS6, RPS7, RPS8, RPS9, RPSA, SARNP, SART1, SF1, SLBP, SMG1, SMG5, SMG6, SMG7, SMG8, SMG9, SMU1, SNAPC1, SNAPC2, SNAPC3, SNAPC4, SNAPC5, SNRNP200, SNRNP25, SNRNP27, SNRNP35, SNRNP40, SNRNP48, SNRNP70, SNRPA, SNRPC, SNU13, SP1, SRRM1, SRRM2, SRRT, SRSF1, SRSF10, SRSF11, SRSF12, SRSF2, SRSF3, SRSF4, SRSF5, SRSF6, SRSF7, SRSF8, SRSF9, SUGP1, SUPT4H1, SUPT5H, SYMPK, TAF11, TAF13, TAF5, TAF6, TAF8, TAF9, TBP, THOC1, THOC2, THOC3, THOC5, THOC6, THOC7, TRA2B, TXNL4A, U2AF1, U2AF1L4, U2AF2, UBA52, UPF2, UPF3A, USP39, WDR33, YBX1, YTHDC1, YTHDC2, ZC3H11A, ZC3H18, ZC3H3, ZC3H8, ZCCHC8, ZCRB1, ZMAT5, ZNF143, ZNF473, ZRSR2.
NCBP2 is functionally linked, without direction, to [same complex] CD2BP2, ELAVL1, ELAVL2, HNRNPA0, HNRNPUL1, WDR82, ZC3H4, ZFC3H1.
NCBP2 is functionally linked, without direction, to [shared input] AFF4, CCNH, DCP1A, EAF1, EAF2, ERCC2, ERCC3, GTF2H1, GTF2H2, GTF2H3, GTF2H4, GTF2H5, MLLT1, MLLT3, MNAT1, PNRC2.